Sfrp2 (MGI:MGI:108078)
GO-CAM causal activity model. Organism: Mus musculus.

Annotated activities:
- Sfrp2 has Wnt-protein binding; input Wnt3a [physical interaction: PMID 17462603]
- Sfrp2 has Wnt-protein binding; input Wnt5a [physical interaction: PMID 17462603]
- Sfrp2 has endopeptidase activator activity; input Bmp1 [direct assay: PMID 19079247]
- Sfrp2 has enzyme activator activity; input Bmp1 [direct assay: PMID 19079247]
- Sfrp2 acts causally upstream of or within positive regulation of canonical Wnt signaling pathway [genetic interaction: PMID 18166153]
- Sfrp2 acts causally upstream of or within collagen fibril organization [mutant phenotype: PMID 19079247]
- Sfrp2 acts causally upstream of or within negative regulation of BMP signaling pathway [direct assay, genetic interaction: PMID 19850029]
- Sfrp2 acts causally upstream of or within negative regulation of JUN kinase activity [genetic interaction: PMID 19300477]
- Sfrp2 acts causally upstream of or within negative regulation of canonical Wnt signaling pathway [direct assay, genetic interaction: PMID 17462603, PMID 17804636, PMID 18257070, PMID 19850029]
- Sfrp2 acts causally upstream of or within negative regulation of canonical Wnt signaling pathway (occurs in neuroblast (sensu Vertebrata)) [genetic interaction: PMID 19896444]
- Sfrp2 acts causally upstream of or within regulation of establishment of planar polarity [genetic interaction: PMID 19300477]
- Sfrp2 acts causally upstream of or within convergent extension involved in axis elongation [genetic interaction: PMID 18257070]
- Sfrp2 acts causally upstream of or within somitogenesis [genetic interaction: PMID 16467359]
- Sfrp2 acts causally upstream of or within male gonad development (results in development of testis) [genetic interaction: PMID 19100252]
- Sfrp2 acts causally upstream of or within negative regulation of mesodermal cell fate specification [genetic interaction: PMID 17462603]
- Sfrp2 acts causally upstream of or within negative regulation of Wnt signaling pathway, planar cell polarity pathway (occurs in embryo) [genetic interaction: PMID 18257070]
- Sfrp2 acts causally upstream of or within positive regulation of fat cell differentiation [sequence orthology: PMID 12055200]
- Sfrp2 acts causally upstream of or within positive regulation of endopeptidase activity [direct assay: PMID 19079247]
- Sfrp2 acts causally upstream of or within negative regulation of cardiac muscle cell apoptotic process [direct assay: PMID 17251350]
- Sfrp2 acts causally upstream of or within negative regulation of apoptotic process [direct assay: PMID 17251350]
- Sfrp2 acts causally upstream of or within cartilage development [mutant phenotype: PMID 18729207]
- Sfrp2 acts causally upstream of or within Wnt signaling pathway, planar cell polarity pathway (part of neural tube closure; occurs in neural tube) [genetic interaction: PMID 18257070]
- Sfrp2 acts causally upstream of or within post-anal tail morphogenesis [mutant phenotype: PMID 18729207]
- Sfrp2 acts causally upstream of or within regulation of cell population proliferation [mutant phenotype: PMID 18729207]
- Sfrp2 acts causally upstream of or within embryonic digit morphogenesis [mutant phenotype: PMID 18729207]
- Sfrp2 acts causally upstream of or within regulation of apoptotic process [mutant phenotype: PMID 18729207]
- Sfrp2 acts causally upstream of or within apoptotic process [mutant phenotype: PMID 18729207]
- Sfrp2 acts causally upstream of or within Wnt signaling pathway involved in somitogenesis (part of somitogenesis; occurs in head paraxial mesenchyme) [genetic interaction: PMID 18257070]
- Sfrp2 acts causally upstream of or within neural tube development [genetic interaction: PMID 19850029]
- Sfrp2 acts causally upstream of or within anterior/posterior pattern specification (occurs in embryo) [genetic interaction: PMID 16467359]
- Sfrp2 acts causally upstream of or within chondrocyte development [mutant phenotype: PMID 18729207]
- Sfrp2 acts causally upstream of or within positive regulation of osteoblast differentiation [genetic interaction: PMID 18166153]
- Sfrp2 acts causally upstream of or within digestive tract morphogenesis [genetic interaction: PMID 19300477]
- Sfrp2 acts causally upstream of or within development of primary male sexual characteristics [genetic interaction: PMID 19100252]
- Sfrp2 acts causally upstream of or within neural tube closure [genetic interaction: PMID 19850029]
- Sfrp2 has protein binding; input Wnt4 [physical interaction: PMID 9853965]
- Sfrp2 has protein binding; input Bmp1 [physical interaction: PMID 19079247]
- Sfrp2 has protein binding [physical interaction: PMID 9096311]